Molecular blueprint of uropathogenic Escherichia coli virulence provides clues toward the development of anti-virulence therapeutics
Molecular blueprint of uropathogenic Escherichia coli virulence provides clues toward the development of anti-virulence therapeutics. Maria Kostakioti, et al. Virulence. 2012 Nov 15;3(7):592-593. PMC3545937, F1

Figure 1. Two-component system interactions as drug targets. Model depicting perturbations in gene expression upon deletion of the qseC sensor in UPEC and how these perturbations could be exploited toward ablating UPEC virulence. (A) In the absence of QseC, the QseB response regulator becomes readily phosphorylated by another phosphodonor molecule that cannot adequately dephosphorylate and deactivate QseB. As a result, phosphorylated QseB accumulates at higher than normal levels, leading to dysregulation of multiple genes (representative examples are highlighted) including type 1 pili, and causing virulence attenuation. The observed downregulation of type 1 pili stems, at least in part, from downregulation of TCA cycle genes. We have currently no evidence that QseB directly modulates expression of type 1 pili. (B) The pathway linking QseBC to fim gene expression can be exploited for the development of alternative therapeutics: (1) deletion of the QseC sensor can be recapitulated by identifying inhibitors that interfere with the QseC phosphatase activity, thereby enabling the QseB over-activation; (2) irreversible QseB activation may be chemically stimulated in the presence of QseC.
